Pathway figure: Integrin A2B1 inhibits MST1 kinase phosphorylation and activates Yes-associated protein oncogenic signaling in hepatocellular carcinoma
Paper: Integrin α2β1 inhibits MST1 kinase phosphorylation and activates Yes-associated protein oncogenic signaling in hepatocellular carcinoma. Kwong-Fai Wong, et al. Oncotarget. 2016 Nov 22;7(47):77683-77695. PMC5363613, F6
Text mining of the figure suggests these Homo sapiens genes: NDUFA13, FAT4, AXL, CCND1

Caption: In normal cells MST1 and LATS1 activated by extracellular signals like cell-cell contact phosphorylate YAP at S127, retaining YAP in cytoplasm for sequestration and degradation. This suppresses YAP targeted gene expression, allowing the cell to maintain homeostasis. In liver cancer cells adhesion of α2β1 integrin to extracellular collagen inhibits the kinase activity of MST1 and subsequently LATS1, of which the molecular mechanism involves the interaction between MST1 and S1180 of integrin α2. YAP is released from the negative regulation of the Hippo core kinases, and is transported into the nucleus to activate gene transcriptions for cell proliferation and survival, helping cancer cells overcome the cell-cell contact inhibition.
